MNXR96300: SA biomass only nucleutides

Reaction: H2O (WATER) = BIOMASS + 4.01 GMP (MNXM1101285) + 2.2 CMP (MNXM1103302) + 2.39 UMP (MNXM1104823) + 0.73 dTMP (MNXM257) + 0.53 dCMP (MNXM266) + 0.76 dAMP (MNXM432) + 3.11 AMP (MNXM728294) + 0.6 dGMP (MNXM736654)
Not balanced or not checked.
Compounds:
- H2O (WATER; mnx:WATER), H2O, charge 0, SMILES [H]O[H]
- BIOMASS (BIOMASS; mnx:BIOMASS)
- GMP (MNXM1101285; chebi:58115), C10H12N5O8P, charge -2, SMILES NC1=NC2=C(N=CN2[C@@H]2O[C@H](COP(=O)([O-])[O-])[C@@H](O)[C@H]2O)C(=O)N1
- CMP (MNXM1103302; chebi:60377), C9H12N3O8P, charge -2, SMILES NC1=NC(=O)N([C@@H]2O[C@H](COP(=O)([O-])[O-])[C@@H](O)[C@H]2O)C=C1
- UMP (MNXM1104823; chebi:57865), C9H11N2O9P, charge -2, SMILES O=C1C=CN([C@@H]2O[C@H](COP(=O)([O-])[O-])[C@@H](O)[C@H]2O)C(=O)N1
- dTMP (MNXM257; chebi:63528), C10H13N2O8P, charge -2, SMILES CC1=CN([C@H]2C[C@H](O)[C@@H](COP(=O)([O-])[O-])O2)C(=O)NC1=O
- dCMP (MNXM266; chebi:57566), C9H12N3O7P, charge -2, SMILES NC1=NC(=O)N([C@H]2C[C@H](O)[C@@H](COP(=O)([O-])[O-])O2)C=C1
- dAMP (MNXM432; chebi:58245), C10H12N5O6P, charge -2, SMILES NC1=NC=NC2=C1N=CN2[C@H]1C[C@H](O)[C@@H](COP(=O)([O-])[O-])O1
- AMP (MNXM728294; chebi:456215), C10H12N5O7P, charge -2, SMILES NC1=NC=NC2=C1N=CN2[C@@H]1O[C@H](COP(=O)([O-])[O-])[C@@H](O)[C@H]1O
- dGMP (MNXM736654; chebi:57673), C10H12N5O7P, charge -2, SMILES NC1=NC2=C(N=CN2[C@H]2C[C@H](O)[C@@H](COP(=O)([O-])[O-])O2)C(=O)N1

The same reaction in each source database:
- BiGG BIOMASS_SA_nuc_only (SA biomass only nucleutides): H2O H2O = BIOMASS + 3.11 AMP C10H12N5O7P + 2.2 CMP C9H12N3O8P + 0.76 DAMP C10H12N5O6P + 0.53 DCMP C9H12N3O7P + 0.6 DGMP C10H12N5O7P + 0.73 DTMP C10H13N2O8P + 4.01 GMP C10H12N5O8P + 2.39 UMP C9H11N2O9P
